Target: PTRHD1
Organism: Homo sapiens
Identifier: Q6GMV3
Protein name: Putative peptidyl-tRNA hydrolase PTRHD1

Regulation collected from pathway and interaction resources:
E2F4 (Transcription factor E2F4) regulates transcription of PTRHD1 [ENCODE-proximal, HTRIdb; PMID 17531812]

Intercellular roles and location: intracellular